Enzyme: IgA-specific serine endopeptidase
EC 3.4.21.72
Class: Hydrolases > Acting on peptide bonds (peptidases) > Serine endopeptidases
Also called: IgA protease; IgA proteinase; IgA-specific proteinase; immunoglobulin A protease; immunoglobulin A proteinase

Reaction:
Cleavage of immunoglobulin A molecules at certain Pro! bonds in the hinge region. No small molecule substrates are known

Comment:
Species variants differing slightly in specificity are secreted by Gram-negative bacteria Neisseria gonorrhoeae and Haemophilus influenzae. Type example of peptidase family S6. Some other bacterial endopeptidases with similar specificity are of metallo- type (see EC 3.4.24.13, IgA-specific metalloendopeptidase)

Orthologs:
IgA-specific serine endopeptidase (iga, K01347)

History:
EC 3.4.21.72 created 1992

References:
Plaut AG. The IgA1 proteases of pathogenic bacteria. Annu Rev Microbiol 37:603-22 (1983) PMID:6416146
Bachovchin WW et al. Inhibition of IgA1 proteinases from Neisseria gonorrhoeae and Hemophilus influenzae by peptide prolyl boronic acids. J Biol Chem 265:3738-43 (1990) PMID:2105953
